Graves disease
KEGG disease H00082
Category: Immune system disease

Graves disease is a common form of chronic autoimmune thyroid disease (AITD), and is characterized by overstimulation of the thyroid gland with agonistic anti-thyrotropin (TSH) receptor autoantibodies. This overstimulation leads to follicular hypertrophy and hyperplasia, causing thyroid enlargement, as well as increases in thyroid hormone production and the fraction of triiodothyronine (T3) relative to thyroxine (T4) in thyroid secretion. Thyroid autoimmune diseases are regarded as polygenic disorders resulting from the combination of a genetic predisposition in conjunction with an environmental trigger. Two main approaches have been employed to locate susceptibility loci for AITD, namely case control candidate gene studies and genome-wide linkage screens. Case control candidate gene studies have been employed to investigate numerous genes for association with AITD, but to date, only the human leucocyte region (HLA) on chromosome 6p21 and the cytotoxic T lymphocyte associated 4 (CTLA-4) gene on chromosome 2q33 have been consistently shown to be associated with disease.

## Pathogens
  Yersinia enterocolitica

## Drugs
  Propylthiouracil
  Methimazole

## Classification
  Human diseases in ICD-11 classification > 05 Endocrine, nutritional or metabolic diseases > Endocrine diseases > Disorders of the thyroid gland or thyroid hormones system > 5A02  Thyrotoxicosis

## Comment
  Autoantigen: TSH-R [HSA:7253]

## Cross-references
  ICD-11: 5A02.0
  MeSH: D006111
  OMIM: 275000

## References
  Fountoulakis S and Tsatsoulis A. On the pathogenesis of autoimmune thyroid disease: a unifying hypothesis. Clin Endocrinol (Oxf) 60:397-409 (2004) doi:10.1046/j.1365-2265.2004.01978.x
  Simmonds MJ and Gough SC. Unravelling the genetic complexity of autoimmune thyroid disease: HLA, CTLA-4 and beyond. Clin Exp Immunol 136:1-10 (2004) doi:10.1111/j.1365-2249.2004.02424.x
  Ai J et al. Autoimmune thyroid diseases: etiology, pathogenesis, and dermatologic manifestations. J Am Acad Dermatol 48:641-59; quiz 660-2 (2003) doi:10.1067/mjd.2003.257
  Prummel MF et al. The environment and autoimmune thyroid diseases. Eur J Endocrinol 150:605-18 (2004) PMID:15132715 [env_factor]
  Brent GA. Clinical practice. Graves' disease. N Engl J Med 358:2594-605 (2008) PMID:18550875 [description, marker, drug]
  Reid JR and Wheeler SF. Hyperthyroidism: diagnosis and treatment. Am Fam Physician 72:623-30 (2005) PMID:16127951 [drug]
  Ruwhof C and Drexhage HA. Iodine and thyroid autoimmune disease in animal models. Thyroid 11:427-36 (2001) PMID:11396701 [autoantigen]
  Scofield RH. Autoantibodies as predictors of disease. Lancet 363:1544-6 (2004) PMID:15135604 [autoantigen]
